3'-Demethylstaurosporine
KEGG compound C07349
Also called: 3'-Demethoxy-3'-hydroxystaurosporine

Properties:
  Formula: C27H24N4O3
  Exact mass: 452.1848
  Mol weight: 452.50

Reactions:
  S-Adenosyl-L-methionine + 3'-Demethylstaurosporine <=> S-Adenosyl-L-homocysteine + Staurosporine (R05757, EC 2.1.1.139)
  O-Demethyl-N-demethyl-staurosporine <=> 3'-Demethylstaurosporine (R11129)

Pathways:
  Staurosporine biosynthesis (map00404)
  Metabolic pathways (map01100)
  Biosynthesis of secondary metabolites (map01110)

Modules:
  Staurosporine biosynthesis, tryptophan => staurosporine (M00805)

Cross-references:
  CAS: 161743-35-7
  PubChem: 9556
  KNApSAcK: C00016476
  NIKKAJI: J647.144G
